Coenzyme F420 biosynthesis in Streptomyces scabiei (strain 87.22)

Class: Cofactor biosynthesis

Member: Phosphoenolpyruvate guanylyltransferase, gene fbiD (SCAB_26561), UniProt C9Z3U4, EC 2.7.7.105
  phosphoenolpyruvate + GTP + H(+) = enolpyruvoyl-2-diphospho-5'-guanosine + diphosphate [RHEA:30519]
  Function: Guanylyltransferase that catalyzes the activation of phosphoenolpyruvate (PEP) as enolpyruvoyl-2-diphospho-5'-guanosine, via the condensation of PEP with GTP. It is involved in the biosynthesis of coenzyme F420, a hydride carrier cofactor.
  Evidence for the pathway: by sequence model
